ModelSEED biochemistry: EC 1.18.6

13 reactions.

rxn05758 | Reduced ferredoxin:dinitrogen oxidoreductase (ATP-hydrolysing) | 16 H2O + 16 ATP <=> 16 ADP + 16 Phosphate + 16 H+ + 8 e- | EC 1.18.6.1; not balanced as written (MI:R:8)
rxn05767 | Reduced ferredoxin:dinitrogen oxidoreductase (ATP-hydrolysing) | 2 H+ + 2 e- <=> H2 | EC 1.18.6.1; KEGG R00067; MetaCyc MVHMETH-RXN, RXN0-3283, RXN0-5255; not balanced as written (MI:R:-2|CI:-2)
rxn05780 | Reduced ferredoxin:dinitrogen oxidoreductase (ATP-hydrolysing) | 2 H+ + Hydrazine + 2 e- <=> NH3 | EC 1.18.6.1; not balanced as written (MI:H:-2/N:-1/R:-2|CI:-1)
rxn06055 | Reduced ferredoxin:dinitrogen oxidoreductase (ATP-hydrolysing) | 16 ADP + 16 Phosphate + 2 NH3 + 6 H+ + H2 <=> 16 H2O + 16 ATP + N2 + 8 e- | EC 1.18.6.1; not balanced as written (MI:R:8|CI:8)
rxn06245 | Reduced ferredoxin:dinitrogen oxidoreductase (ATP-hydrolysing) | 2 H+ + N2 + 2 e- <=> Diimine | EC 1.18.6.1; KEGG R02802; not balanced as written (MI:R:-2|CI:-2)
rxn06783 | Reduced ferredoxin:dinitrogen oxidoreductase (ATP-hydrolysing) | 2 H+ + 2 e- + Diimine <=> Hydrazine | EC 1.18.6.1; KEGG R04782; not balanced as written (MI:R:-2|CI:-2)
rxn06874 | reduced ferredoxin:dinitrogen oxidoreductase (ATP-hydrolysing) | 16 H2O + 16 ATP + N2 + 8 Reducedferredoxin <=> 16 ADP + 16 Phosphate + 2 NH3 + 6 H+ + 8 Oxidizedferredoxin + H2 | EC 1.18.6.1; KEGG R05185; not balanced as written (CI:8)
rxn06926 | reduced ferredoxin:acetylene oxidoreductase (ATP-hydrolysing) | H2O + ATP + H+ + Ethyne + Reducedferredoxin <=> ADP + Phosphate + Ethylene + Oxidizedferredoxin | EC 1.18.6.1; KEGG R05496
rxn11947 | Reduced ferredoxin:dinitrogen oxidoreductase (ATP-hydrolysing) | 16 H2O + 16 ATP + 8 Reducedferredoxin <=> 16 ADP + 16 Phosphate + 16 H+ + 8 Oxidizedferredoxin + 8 e- | EC 1.18.6.1; KEGG R00002; not balanced as written (MI:R:8|CI:16)
rxn11949 | Reduced ferredoxin:dinitrogen oxidoreductase (ATP-hydrolysing) | 4 H+ + Hydrazine + 2 e- <=> 2 NH3 | EC 1.18.6.1; KEGG R00153; not balanced as written (MI:R:-2|CI:-2)
rxn20289 | nitrogenase | 16 H2O + 16 ATP + N2 + 8 Reduced-ferredoxins <=> 16 ADP + 16 Phosphate + 2 NH3 + 6 H+ + H2 + 8 Oxidized-ferredoxins | EC 1.18.6.1; MetaCyc NITROGENASE-RXN; also called reduced ferredoxin:dinitrogen oxidoreductase (ATP-hydrolysing)
rxn38183 | NITROGENASE-RXN.e | 16 H2O + 16 ATP + N2 + 8 Reduced-ferredoxins <=> 16 ADP + 16 Phosphate + 2 NH3 + 6 H+ + H2 + 8 Oxidized-ferredoxins | EC 1.18.6.1; MetaCyc NITROGENASE-RXN; also called nitrogenase; reduced ferredoxin:dinitrogen oxidoreductase (ATP-hydrolysing); obsolete duplicate of rxn20289
rxn41598 | unnamed reaction | 40 H2O + 40 ATP + N2 + 12 Reduced-ferredoxins <=> 40 ADP + 40 Phosphate + 2 NH3 + 26 H+ + 3 H2 + 12 Oxidized-ferredoxins | EC 1.18.6.2; MetaCyc RXN-19345